SLC22A13 (Homo sapiens): relations recorded in Comparative Toxicogenomics Database
This database curates links between chemicals and genes. Its gene-to-gene pairs are inferred by rule, often only because both genes are linked to the same chemical, so the cited papers may not show a direct effect.

SLC22A13 is affected by Arsenic [PMID 25304211]; CGP 52608 [PMID 28238834]; aflatoxin B1 [PMID 30157460]; aristolochic acid A [PMID 33212167]; benzo[a]pyrene [PMID 27901495, 30157460]; disodium selenite [PMID 18175754]; methotrexate [PMID 24449571]; paracetamol [PMID 26690555].
SLC22A13 is in a complex with RORA.